Pathway: urea degradation
Organism: Rhizobium leguminosarum bv. viciae

Class: Nitrogen metabolism

Sub-pathway: CO(2) and NH(3) from urea (urease route)
Step 1 of 1: Urease subunit gamma, gene ureA, UniProt Q8RPY7, EC 3.5.1.5
  urea + 2 H2O + H(+) = hydrogencarbonate + 2 NH4(+) [RHEA:20557]
  Location: Cytoplasm
  Evidence for the pathway: by sequence model
